Fra-1/AP-1 Oncoprotein: From the “Undruggable” Transcription Factor to Therapeutic Targeting
The Fra-1/AP-1 Oncoprotein: From the “Undruggable” Transcription Factor to Therapeutic Targeting. Laura Casalino, et al. Cancers (Basel). 2022 Mar;14(6):1480. PMC8946526, F8

Suicide gene strategy for targeting cancer cells expressing constitutively stable Fra-1 isoforms. Structure of the lentiviral expression vector containing the HSV thymidine kinase gene fused to the Fra-1 C-terminal region (aa. 163–271) encompassing the ERK-dependent destabilizer. NLS: Nuclear Localization Signal. The lentiviral particles infect both normal and cancer cells, as shown. While in normal cells the Fra-1 destabilizer drives the chimeric protein to proteasomal degradation, the cancer-associated constitutively active MEK-ERK pathway induces Fra-1 S252/S265 phosphorylation. Consequently, the tk-Fra-1 fusion protein is protected from proteasomal degradation and accumulation. Following ganciclovir treatment, the thymidine kinase-mediated transformation of the prodrug causes the accumulation of toxic metabolites blocking DNA replication and triggering cell death in phospho-Fra-1-expressing cancer cells, while normal cells are spared.

Text mining of the figure suggests these Homo sapiens genes: PHGDH, FOSL1, KRAS, NRAS, BRAF, MAP2K7, MAP2K1, MAP2K2, MAPK3, MAPK1
